Pathway figure: Expression levels of key genes involved in potato anthocyanin synthesis pathway
Paper: Transcriptome sequencing and screening of anthocyanin related genes in purple potato tubers (Solanum tuberosum L.). Xiaojuan Wu, et al. BMC Genomics. 2024;25(NA). PMC11607881, F9
Text mining of the figure suggests these Homo sapiens genes: PAM, LRIT1, SHCBP1, LYST, PTPRF, MYB, RNY5

Caption: Expression levels of key genes involved in potato anthocyanin synthesis pathway. The abbreviations of the genes are as follows: PAL (Phenylalanine ammonialyase), 4CL (4-coumarate-CoA ligase), CHS (chalcone synthase), CHI (chalcone isomerase), F3H (flavanone 3-hydroxylase), ANR (anthocyanidin reductase), UFGT (anthocyanidin 3-O-glucosyltransferase), LAR (leucoanthocyanidin reductase)
